Trisalicylate-Choline Action Pathway
Source: PathBank, through Pathway Commons. Organism: Homo sapiens.
Pathway Commons derived these pairs by rule from the database's reactions. Any PMIDs belong to those reactions, and may not test the pair.

Binary relations derived from the pathway's reactions:
- ALOX15 catalyses a step that precedes the step catalysed by GPX1 [PMID 1662607, 2217179, 2318885, 2377602, 2501828, 6816802 and 6 more].
- ALOX5 catalyses a step that precedes the step catalysed by GPX1 [PMID 3006030, 3118366, 3164719, 6816802, 8428933, 10549853 and 3 more]; LTA4H [PMID 1897988, 2995393, 3006030, 3118366, 3164719, 6322165 and 13 more].
- PLA2G4B catalyses a step that precedes the step catalysed by ALOX12, ALOX15, ALOX15B, ALOX5.
- PTGDS catalyses a step that precedes the step catalysed by AKR1C3 [PMID 8093029].
- PTGS1 catalyses a step that precedes the step catalysed by PTGES [PMID 1907252, 10922363, 11847219, 14511332]; PTGIS [PMID 1380156, 1907252, 2120373, 2491846, 4514999, 7947975 and 4 more]; PTGS2 [PMID 1380156, 4514999, 4521806, 4776443, 7947975, 9139685 and 9 more]; TBXAS1 [PMID 945611, 1380156, 1907252, 4514999, 7925341, 7947975 and 4 more].
- PTGS2 catalyses a step that precedes the step catalysed by PTGES [PMID 1907252, 10922363, 11847219, 14511332, 16373578]; PTGIS [PMID 1380156, 1907252, 2120373, 2491846, 4514999, 7947975 and 5 more]; PTGS1 [PMID 1380156, 4514999, 4521806, 4776443, 7947975, 9139685]; TBXAS1 [PMID 945611, 1380156, 4514999, 7925341, 7947975, 9139685 and 4 more].
- 5-HPETE is consumed under control of ALOX5, GPX1.
- Each of Lecithin, PC(14:0/20:4(5Z,8Z,11Z,14Z)), 1-myristoyl-sn-glycero-3-phosphocholine is consumed under control of PLA2G4B.
- 11,12-EET is consumed under control of EPHX2.
- dioxygen is consumed under control of CYP2U1, CYP4A11, CYP4F8.
- prostaglandin E2 is consumed under control of CBR1 [PMID 7005231, 18493841].
- prostaglandin H2 is consumed under control of PRXL2B [PMID 18006499, 20950588]; PTGDS [PMID 20667974]; PTGES [PMID 10922363, 12835322, 18682561]; PTGIS [PMID 15115769, 17641676]; TBXAS1 [PMID 7925341, 11297515, 11465543, 18264100].
- prostaglandin D2 is consumed under control of AKR1C3 [PMID 3862115, 15047184, 19010312, 19997560, 20036328].
- 15(S)-HPETE is consumed under control of CYP2C8; GPX1 [PMID 2501828].
- leukotriene B4 is consumed under control of CYP4F2 [PMID 9539102, 9799565].
- leukotriene A4 is consumed under control of LTA4H [PMID 2995393, 6490615]; LTC4S [PMID 7937884, 8052639].
- arachidonic acid is consumed under control of ALOX12B [PMID 30258081]; ALOX12 [PMID 17027136]; ALOX15B, CYP2E1, CYP2J2, CYP2U1, CYP4F8, PLA2G4B; ALOX15 [PMID 8305483, 23872364]; ALOX5 [PMID 18295198, 18951527, 30258081]; CYP2B6, CYP2C8 [PMID 12675279]; CYP4A11, CYP4F3 [PMID 30259074]; PTGS1 [PMID 9266823, 10718109, 12538810, 12545150, 16141368, 20933508]; PTGS2 [PMID 8621535, 9266823, 10718109, 12538810, 18297109, 21857970 and 1 more].
- glutathione is consumed under control of GPX1 [PMID 10833429, 10919671, 12398934, 12829378, 23152058, 25047527]; LTC4S.
- leukotriene C4 is consumed under control of GGT1 [PMID 6122208, 21447318].
- prostaglandin G2 is consumed under control of PTGS1, PTGS2 [PMID 1380156, 4514999, 7947975, 9139685].
- Each of 11H-14,15-EETA, 15H-11,12-EETA is consumed under control of CYP2C8.
- Each of 14,15-EET, 5,6-EET, 8,9-EET is consumed under control of EPHX2 [PMID 12468260, 15096040].
- 5-HPETE is used to produce 5(S)-HETE, glutathione disulfide, leukotriene A4.
- Each of Lecithin, PC(14:0/20:4(5Z,8Z,11Z,14Z)) is used to produce 1-myristoyl-sn-glycero-3-phosphocholine, arachidonic acid.
- 11,12-EET is used to produce (5Z,8Z,14Z)-11,12-dihydroxyicosatrienoic acid.
- dioxygen is used to produce 20-HETE, water.
- prostaglandin E2 is used to produce prostaglandin F2alpha [PMID 7005231, 18493841]; prostaglandin A2 [PMID 2717650, 5903721].
- prostaglandin I2 is used to produce 6-oxoprostaglandin F1alpha [PMID 15115769].
- prostaglandin H2 is used to produce prostaglandin E2 [PMID 10922363, 12835322, 18682561]; prostaglandin I2 [PMID 15115769, 17641676]; prostaglandin F2alpha [PMID 10622721, 14979715, 16475787, 18006499, 20950588]; prostaglandin D2 [PMID 11672424, 12627223, 20667974]; thromboxane A2 [PMID 7925341, 11465543].
- prostaglandin D2 is used to produce prostaglandin J2 [PMID 11907120]; 11-epi-prostaglandin F2alpha [PMID 3862115, 15047184].
- 12(S)-HPETE is used to produce 12(S)-HETE [PMID 6816802, 8428933, 11115402]; 12-oxo-ETE.
- thromboxane A2 is used to produce thromboxane B2 [PMID 1059088, 11297515].
- 15(S)-HPETE is used to produce 15(S)-HETE [PMID 2501828]; 11H-14,15-EETA, 15H-11,12-EETA, 5,6-Ep-15S-HETE, glutathione disulfide.
- 20-hydroxy-leukotriene B4 is used to produce 20-hydroxy-20-oxoleukotriene B4.
- leukotriene B4 is used to produce 20-hydroxy-leukotriene B4 [PMID 9539102, 9799565]; 12-dehydro-leukotriene B4 [PMID 8394361, 8576264, 9461497].
- leukotriene A4 is used to produce leukotriene B4 [PMID 2995393, 6490615]; leukotriene C4 [PMID 7937884, 8052639].
- arachidonic acid is used to produce 11,12-EET, 12(R)-HPETE, 12(S)-HPETE, 14,15-EET, 15(S)-HPETE, 16(R)-HETE, 19(S)-HETE, 20-HETE, 5,6-EET, 5-HPETE, 8(S)-HPETE, 8,9-EET, 8beta-prostane, Lecithin, PC(14:0/20:4(5Z,8Z,11Z,14Z)), prostaglandin G2, water.
- glutathione is used to produce 15(S)-HETE, 5(S)-HETE, glutathione disulfide, leukotriene C4.
- leukotriene C4 is used to produce L-glutamic acid; leukotriene D4 [PMID 6122208, 21447318].
- prostaglandin J2 is used to produce 13,14-dihydro-Delta(12)-prostaglandin J2 [PMID 11907120].
- prostaglandin C2 is used to produce prostaglandin B2 [PMID 234423, 11301410].
- prostaglandin G2 is used to produce prostaglandin H2 [PMID 1380156, 4514999, 7947975, 9139685].
- prostaglandin A2 is used to produce prostaglandin C2 [PMID 234423, 11301410].
- 13,14-dihydro-Delta(12)-prostaglandin J2 is used to produce 15-deoxy-Delta(12,14)-prostaglandin J2 [PMID 11907120].
- 6-oxoprostaglandin F1alpha is used to produce 6-oxoprostaglandin E1.
- 5(S)-HETE is used to produce 5-oxo-ETE [PMID 1326548].
- thromboxane B2 is used to produce 11-dehydro-thromboxane B2 [PMID 3461463, 3823488, 8200461].
- 8beta-prostane is used to produce 2,3-dinor-8-epi-prostaglandin F1alpha, 2,3-dinor-8-epi-prostaglandin F2alpha.
- 11H-14,15-EETA is used to produce 11,14,15-trihydroxy-(5Z,8Z,12E)-icosatrienoic acid.
- 12(R)-HPETE is used to produce 12(R)-HETE [PMID 6816802, 8428933, 11115402].
- 14,15-EET is used to produce (5Z,8Z,11Z)-14,15-dihydroxyicosatrienoic acid [PMID 12468260, 15096040].
- 15H-11,12-EETA is used to produce 11,12,15-THETA.
- 5,6-EET is used to produce 5,6-DHET [PMID 12468260, 15096040].
- 8(S)-HPETE is used to produce 8(S)-HETE.
- 8,9-EET is used to produce (5Z,11Z,14Z)-8,9-dihydroxyicosatrienoic acid [PMID 12468260, 15096040].
- 5,6-Ep-15S-HETE is used to produce leukotriene A4.
- 1-myristoyl-sn-glycero-3-phosphocholine is used to produce Lecithin, PC(14:0/20:4(5Z,8Z,11Z,14Z)).
- AKR1C3 controls production of 11-epi-prostaglandin F2alpha [PMID 3862115, 15047184].
- ALOX12 controls production of 12(S)-HPETE [PMID 2217179, 2318885, 2377602, 8334154].
- ALOX12B controls production of 12(R)-HPETE [PMID 9618483].
- ALOX15 controls production of 15(S)-HPETE [PMID 1662607, 8334154, 11839751, 17662651, 18570379].
- ALOX15B controls production of 8(S)-HPETE.
- ALOX5 controls production of 5-HPETE; leukotriene A4 [PMID 3006030, 3118366, 3164719].
- CBR1 controls production of prostaglandin F2alpha [PMID 7005231, 18493841].
- CYP2B6 controls production of 11,12-EET [PMID 8651708]; 14,15-EET, 5,6-EET, 8,9-EET [PMID 8631948, 8651708, 8913342, 11451964].
- CYP2C8 controls production of 11,12,15-THETA, 11,14,15-trihydroxy-(5Z,8Z,12E)-icosatrienoic acid, 11H-14,15-EETA, 15H-11,12-EETA, 16(R)-HETE.
- Each of CYP2E1, CYP2J2 controls production of 19(S)-HETE.
- CYP2U1 controls production of 19(S)-HETE, water; 20-HETE [PMID 9618440, 12432928, 14660610, 15258110, 15611369].
- CYP4A11 controls production of water; 20-HETE [PMID 9618440, 12432928, 14660610, 15258110, 15611369, 30259074].
- CYP4F2 controls production of 20-hydroxy-leukotriene B4 [PMID 9539102, 9799565].
- CYP4F3 controls production of 20-HETE [PMID 30259074].
- CYP4F8 controls production of 20-HETE, water.
- EPHX2 controls production of (5Z,11Z,14Z)-8,9-dihydroxyicosatrienoic acid, (5Z,8Z,11Z)-14,15-dihydroxyicosatrienoic acid, (5Z,8Z,14Z)-11,12-dihydroxyicosatrienoic acid, 5,6-DHET [PMID 12468260, 15096040].
- GGT1 controls production of L-glutamic acid; leukotriene D4 [PMID 6122208, 21447318].
- GPX1 controls production of 15(S)-HETE [PMID 2501828]; glutathione disulfide; 5(S)-HETE [PMID 6816802, 8428933, 10549853, 11115402].
- LTA4H controls production of leukotriene B4 [PMID 2827578, 2995393, 6490615, 17371808, 20840853].
- LTC4S controls production of leukotriene C4 [PMID 7937884, 8052639, 10666225].
- PLA2G4B controls production of 1-myristoyl-sn-glycero-3-phosphocholine, Lecithin, PC(14:0/20:4(5Z,8Z,11Z,14Z)), arachidonic acid.
- PRXL2B controls production of prostaglandin F2alpha [PMID 18006499, 20950588].
- PTGDS controls production of prostaglandin D2 [PMID 20667974].
- PTGES controls production of prostaglandin E2 [PMID 10922363, 12835322, 17369862, 18682561, 19428335, 20042640].
- PTGIS controls production of prostaglandin I2 [PMID 15115769, 17641676].
- Each of PTGS1, PTGS2 controls production of prostaglandin H2 [PMID 1380156, 4514999, 7947975, 9139685]; prostaglandin G2 [PMID 4521806, 4776443].
- TBXAS1 controls production of thromboxane A2 [PMID 7925341, 11465543].
- Each of 5-HPETE, 15(S)-HPETE, leukotriene A4 reacts with glutathione.
- dioxygen reacts with arachidonic acid.
- arachidonic acid reacts with 1-myristoyl-sn-glycero-3-phosphocholine.

Genes (29): AKR1C3, ALOX12, ALOX12B, ALOX15, ALOX15B, ALOX5, CBR1, CYP2B6, CYP2C8, CYP2E1, CYP2J2, CYP2U1, CYP4A11, CYP4F2, CYP4F3, CYP4F8, EPHX2, GGT1, GPX1, LTA4H, LTC4S, PLA2G4B, PRXL2B, PTGDS, PTGES, PTGIS, PTGS1, PTGS2, TBXAS1
Small molecules (65): (5Z,11Z,14Z)-8,9-dihydroxyicosatrienoic acid; (5Z,8Z,11Z)-14,15-dihydroxyicosatrienoic acid; (5Z,8Z,14Z)-11,12-dihydroxyicosatrienoic acid; 1-myristoyl-sn-glycero-3-phosphocholine; 11,12,15-THETA; 11,12-EET; 11,14,15-trihydroxy-(5Z,8Z,12E)-icosatrienoic acid; 11-dehydro-thromboxane B2; 11-epi-prostaglandin F2alpha; 11H-14,15-EETA; 12(R)-HETE; 12(R)-HPETE; 12(S)-HETE; 12(S)-HPETE; 12-dehydro-leukotriene B4; 12-oxo-ETE; 13,14-dihydro-Delta(12)-prostaglandin J2; 14,15-EET; 15(S)-HETE; 15(S)-HPETE; 15-deoxy-Delta(12,14)-prostaglandin J2; 15H-11,12-EETA; 16(R)-HETE; 19(S)-HETE; 2,3-dinor-8-epi-prostaglandin F1alpha; 2,3-dinor-8-epi-prostaglandin F2alpha; 20-HETE; 20-hydroxy-20-oxoleukotriene B4; 20-hydroxy-leukotriene B4; 5(S)-HETE; 5,6-DHET; 5,6-EET; 5,6-Ep-15S-HETE; 5-HPETE; 5-oxo-ETE; 6-oxoprostaglandin E1; 6-oxoprostaglandin F1alpha; 8(S)-HETE; 8(S)-HPETE; 8,9-EET; 8beta-prostane; L-glutamic acid; Lecithin; PC(14:0/20:4(5Z,8Z,11Z,14Z)); arachidonic acid; dioxygen; glutathione; glutathione disulfide; leukotriene A4; leukotriene B4; leukotriene C4; leukotriene D4; prostaglandin A2; prostaglandin B2; prostaglandin C2; prostaglandin D2; prostaglandin E2; prostaglandin F2alpha; prostaglandin G2; prostaglandin H2; prostaglandin I2; prostaglandin J2; thromboxane A2; thromboxane B2; water